MYH9 (Homo sapiens): relations recorded in Comparative Toxicogenomics Database
Gene-to-gene relations here were derived automatically, often by joining two papers through a shared chemical. They need not mean that one gene acts on the other.

MYH9 has its expression controlled by ESR1 [PMID 20884965]; NAT10 [PMID 35877022]; TGFB1 [PMID 30165855].
MYH9 has its state changed by FLOT1 [PMID 22669515, 25895662]; FLOT2 [PMID 22669515, 25895662]; OGA.
MYH9 is affected by 1-chloro-2,4-dinitrobenzene [PMID 29267982]; 17beta-estradiol [PMID 20106945, 20823114, 23019147, 30165855, 31614463, 32622090]; 2-methylcholine [PMID 21179406]; Aflatoxin B2 alpha [PMID 30157460]; Arsenic Trioxide [PMID 25258189]; Bisphenol B [PMID 34186270]; CGP 52608 [PMID 28238834]; FR900359 [PMID 37730182]; Lactic Acid [PMID 30851411]; N(alpha)-methyl-L-tryptophan [PMID 31054353]; Rosiglitazone [PMID 19556978]; Selenium [PMID 19244175]; Zinc deficiency [PMID 22171008]; aflatoxin B1 [PMID 27153756]; all-trans-retinoic acid [PMID 16140955, 33167477]; benzo[a]pyrene [PMID 19770486, 20064835, 25908611, 26001963, 32717239]; benzo[a]pyrene diol epoxide I [PMID 19150397]; bis(2-ethylhexyl) phthalate [PMID 31163220]; bisphenol A [PMID 31601247, 34186270]; bisphenol F [PMID 34186270]; bucladesine [PMID 20823114]; butan-1-ol [PMID 29432896]; butanal [PMID 26079696]; cadmium atom [PMID 35301059]; caffeine [PMID 35688186].
MYH9 is affected by chloromethylisothiazolinone [PMID 29267982]; chloropicrin [PMID 26352163]; chromium(6+) [PMID 28596144]; cisplatin [PMID 27392435, 30871063]; cobalt dichloride [PMID 19320972]; copper(II) oxide [PMID 22077320]; coumarin [PMID 35688186]; crocidolite asbestos [PMID 29553831]; cyclosporin A [PMID 20106945, 25562108]; dicrotophos [PMID 28302478]; doxorubicin [PMID 29385562, 29803840]; entinostat [PMID 27188386]; enzyme inhibitor [PMID 23301498]; genistein [PMID 20884965]; isobutanol [PMID 29432896]; ivermectin [PMID 32959892]; medroxyprogesterone acetate [PMID 20823114]; methylmercury chloride [PMID 28001369]; paracetamol [PMID 29067470, 29246445]; propanal [PMID 26079696]; quercetin [PMID 14750173]; ribonucleotide; silicon dioxide [PMID 25895662]; sunitinib [PMID 31533062]; temozolomide [PMID 31758290].
MYH9 is affected by thiophenes [PMID 16140955]; trichostatin A [PMID 26238599]; urethane [PMID 28818685]; valproic acid [PMID 23179753, 25979313, 26238599, 29154799]; vorinostat [PMID 26238599].
MYH9 is in a complex with RORA.